Reaction: glutathione disulfide (MNXM1371191) + 9-HOTrE (MNXM489716) + H2O (WATER) = H(+) (MNXM1) + (9S)-hydroperoxy-(10E,12Z,15Z)-octadecatrienoate (MNXM2302) + 2 glutathione (MNXM490899)
Mass and charge balanced.
Compounds:
- glutathione disulfide (MNXM1371191; chebi:58297), C20H30N6O12S2, charge -2, SMILES [NH3+][C@@H](CCC(=O)N[C@@H](CSSC[C@H](NC(=O)CC[C@H]([NH3+])C(=O)[O-])C(=O)NCC(=O)[O-])C(=O)NCC(=O)[O-])C(=O)[O-]
- 9-HOTrE (MNXM489716; chebi:72625), C18H30O3, charge 0, SMILES CC/C=C\C/C=C\C=C\C(O)CCCCCCCC(=O)O
- H2O (WATER; mnx:WATER), H2O, charge 0, SMILES [H]O[H]
- H(+) (MNXM1; mnx:PROTON), H, charge 1, SMILES [H+]
- (9S)-hydroperoxy-(10E,12Z,15Z)-octadecatrienoate (MNXM2302; chebi:60962), C18H29O4, charge -1, SMILES CC/C=C\C/C=C\C=C\[C@H](CCCCCCCC(=O)[O-])OO
- glutathione (MNXM490899; chebi:57925), C10H16N3O6S, charge -1, SMILES [NH3+][C@@H](CCC(=O)N[C@@H](CS)C(=O)NCC(=O)[O-])C(=O)[O-]

The same reaction in each source database:
- MetaCyc: 9(S)-HpOTre + 2 glutathione => 9-HOTrE + H2O + glutathione disulfide

Names: phospholipid-hydroperoxide glutathione peroxidase
EC numbers: 1.11.1.12 (phospholipid-hydroperoxide glutathione peroxidase)
Source identifiers: MetaCyc RXN-23469
MetaNetX MNXR200066
